ARAP1
Organism: Homo sapiens
Identifier: Q96P48
Protein name: Arf-GAP with Rho-GAP domain, ANK repeat and PH domain-containing protein 1

Regulation collected from pathway and interaction resources:
1. FGFR3 (Fibroblast growth factor receptor 3) acts on ARAP1 [HPRD, PhosphoPoint, SPIKE; PMID 16169070]
2. PTK6 (Protein-tyrosine kinase 6) activates ARAP1 [HPRD, PhosphoSite, RLIMS-P, SIGNOR, iPTMnet, phosphoELM; PMID 20554524]
3. Signalling regulators without a cited paper, each activates ARAP1: HIPK4 [PhosphoNetworks, Wang]; MAPK8, PTK2B, RAP1A, RAP1B, SYK [Wang]
4. FOXP3 (Forkhead box protein P3) regulates transcription of ARAP1 [HTRIdb; PMID 20554955]
5. NR1I2 (Nuclear receptor subfamily 1 group I member 2) induces transcription of ARAP1 [HTRI, HTRIdb, DoRothEA confidence D; PMID 19129222]
6. PAX4 (Paired box protein Pax-4) represses transcription of ARAP1 [ExTRI, NTNU.Curated; PMID 24439111]
7. Phosphorylation at Tyr231 by PTK6 [HPRD, PhosphoSite, RLIMS-P, SIGNOR, phosphoELM; PMID 20554524]
8. Binding partners, no direction known: ARIH2 [HPRD, SPIKE; PMID 16169070]; ARPC3 [HPRD, SPIKE; PMID 16169070]; SH3KBP1 [HINT, Lit-BM-17; PMID 21275903, 29589748, 33961781]; TNFRSF10A [Lit-BM-17, SPIKE; PMID 18165900]; XRCC6 [HPRD, Lit-BM-17, SPIKE; PMID 16169070]

Intercellular roles and location: intracellular, plasma membrane
NetPath pathways: Epidermal growth factor receptor (EGFR)